MIR24-1 (microRNA 24-1)
Signalling relations curated in SPIKE. Organism: Homo sapiens.

- Member of: mir-24 (family)
- Downstream: MIR24-1 inhibits (-) H2AX by mrna stability [ 0, PMID 19377482] [Wan 2011, PMID 21741842]